MNXR194746: reaction in the MetaNetX namespace

Reaction: Fructosephenylalanine 6-phosphate (MNXM1137179) + ADP (MNXM40333) = Fructosephenylalanine (MNXM1137180) + ATP (MNXM3)
Not balanced or not checked.
Compounds:
- Fructosephenylalanine 6-phosphate (MNXM1137179; sabiorkM:31405)
- ADP (MNXM40333; chebi:456216), C10H12N5O10P2, charge -3, SMILES NC1=NC=NC2=C1N=CN2[C@@H]1O[C@H](COP(=O)([O-])OP(=O)([O-])[O-])[C@@H](O)[C@H]1O
- Fructosephenylalanine (MNXM1137180; sabiorkM:31406)
- ATP (MNXM3; chebi:30616), C10H12N5O13P3, charge -4, SMILES NC1=NC=NC2=C1N=CN2[C@@H]1O[C@H](COP(=O)([O-])OP(=O)([O-])OP(=O)([O-])[O-])[C@@H](O)[C@H]1O
EC numbers: 2.7.1

The same reaction in each source database:
- SABIO-RK 15280: ATP + Fructosephenylalanine = ADP + Fructosephenylalanine 6-phosphate
